Regulon: cg1120 regulon
Species: Corynebacterium glutamicum ATCC 13032
Database: CoryneRegNet 7

Repressed targets (20):
Operon starting at cg0445
  - sdhCD (cg0445): site atgagcgtcaaacgacaa and gggagcgccccgtgactg, experimental, PMID 16179344
  - sdhB (cg0447): experimental, PMID 16179344
  - cg4001: predicted
  - sdhA (cg0446): experimental, PMID 16179344
  - cg0448: predicted
Operon starting at cg1345
  - narI (cg1341): experimental, PMID 16179344
  - narH (cg1343): experimental, PMID 16179344
  - narJ (cg1342): experimental, PMID 16179344
  - narG (cg1344): experimental, PMID 16179344
  - narK (cg1345): site taaagtgaattacgacac and agaggcatcacgtgacac, experimental, PMID 16179344
- cg1340: predicted, PMID 16179344, 18296524
Operon starting at cg1487
  - leuC (cg1487): site ttgggcgggaggtgacat, experimental, PMID 16179344
  - leuD (cg1488): experimental, PMID 16179344
- catA1 (cg2636): site tgaagcggtgtgtgacat, experimental, PMID 16179344
Operon starting at cg3048
  - ackA (cg3047): experimental, PMID 16179344
  - pta (cg3048): site ttgtcacgctgcgcgctt and acaagcctgaagtgtcat, experimental, PMID 16179344
- katA (cg0310): site gggggcgtgccatgtcgt and aggagcgcgctgcgaagc and ggtggcgcgaagtgacat, experimental, PMID 16179344
Operon starting at cg1737
  - acn (cg1737): site aagagcgggaaccgactt and aagtcacatcacgcacgt, experimental, PMID 16179344, 18285691
  - cg1738: predicted, PMID 16179344, 18285691
- cg1739: predicted, PMID 16179344, 18285691
